5-methoxy-1-methyl-2-(n-propylamino)tetralin
Homo sapiens, Comparative Toxicogenomics Database, MeSH C051171

Interactions in context:
- 5-methoxy-1-methyl-2-(n-propylamino)tetralin binds to and results in decreased activity of DRD2 protein (PMID 10728880)
- 5-methoxy-1-methyl-2-(n-propylamino)tetralin binds to and results in decreased activity of DRD3 protein (PMID 10728880)
